N8,N'8-citryl-bis(spermidine) (cpd22968) in ModelSEED biochemistry

formula C20H45N6O5, charge 3, mass 446.0; SMILES [NH3+]CCC[NH2+]CCCCNC(=O)CC(O)(CC(=O)NCCCC[NH2+]CCC[NH3+])C(=O)[O-]; InChIKey TWSVXJTXJAEAHP-UHFFFAOYSA-Q

Synonyms: N(8),N'(8)-citryl-bis(spermidine)

MetaCyc CPD-11480; ChEBI 149592

Formed in:
- ATP + Spermidine + N-citryl-spermidine <=> PPi + AMP + H+ + N8,N'8-citryl-bis(spermidine) (rxn21039)
Consumed in:
- 34-DHB-AsbD-Proteins + N8,N'8-citryl-bis(spermidine) <=> H+ + N1-(3,4-dihydroxybenzoyl)-N8,N'8-citryl-bis(spermidine) + Holo-AsbD-Proteins (rxn21040)
- 34-DHB-AsbD-Proteins + N8,N'8-citryl-bis(spermidine) <=> H+ + ACP + N1-(3,4-dihydroxybenzoyl)-N8,N'8-citryl-bis(spermidine) (rxn41794)
- N8,N'8-citryl-bis(spermidine) + 3,4-dihydroxybenzoyl-[aryl-carrier protein] <=> H+ + N1-(3,4-dihydroxybenzoyl)-N8,N'8-citryl-bis(spermidine) + holo-[aryl-carrier protein] (rxn55586)